Caption: Carotenoid biosynthesis pathway. Various kinds of carotenoid derivatives are synthesized based on the genes contained in the carotenoid gene cluster. MVA and MEP pathways are shown in green. Precursor, intermediates, and final product compounds are shown in yellow. Enzymes that play a role in the conversion of compounds are written next to the metabolic pathways.
Paper: Marine Microbial-Derived Resource Exploration: Uncovering the Hidden Potential of Marine Carotenoids. Ray Steven, et al. Mar Drugs. 2022 Jun;20(6):352. PMC9229179, F3
Pathway figure: Marine Microbial-Derived Resource Exploration: Uncovering the Hidden Potential of Marine Carotenoids
